Data on one enzyme class from the literature (BRENDA)
Reaction: UDP-glucose + trans-4-hydroxycinnamate = UDP + 4-O-beta-D-glucosyl-4-hydroxycinnamate

Natural substrates and products:
- UDP-alpha-D-glucose + 4-hydroxycinnamate -> UDP + 4-O-(beta-D-glucopyranosyl)-4-hydroxycinnamate; Arabidopsis thaliana [Meissner 2008]

Substrates and products:
- UDP-alpha-D-glucose + sinapate -> UDP + 4-O-(beta-D-glucopyranosyl)-4-hydroxycinnamate; Arabidopsis thaliana [Meissner 2008]
- UDP-alpha-D-glucose + sinapic acid -> UDP + 4-O-beta-D-glucosyl-sinapic acid + 1-O-sinapoyl-beta-D-glucose (product: a mixture of the glucoside and the glucose ester is formed); Solanum lycopersicum [Fleuriet 1980]
- UDPglucose + aesculin -> UDP + 4-O-beta-D-glucosyl-aesculin; Solanum lycopersicum [Fleuriet 1980]
- UDPglucose + caffeic acid -> UDP + 4-O-glucosyl-caffeic acid (product: no glucose ester is formed); Solanum lycopersicum [Fleuriet 1980]
- UDPglucose + daphnetin -> UDP + 4-O-beta-D-glucosyl-daphnetin; Solanum lycopersicum [Fleuriet 1980]
- UDPglucose + ferulic acid -> UDP + feruloyl-beta-D-glucose + 4-O-glucosyl-ferulic acid (product: a mixture of the glucoside and the glucose ester is formed); Solanum lycopersicum [Fleuriet 1980]
- UDPglucose + kaempferol -> UDP + 4-O-beta-D-glucosyl-kaempferol; Solanum lycopersicum [Fleuriet 1980]
- UDPglucose + p-coumaric acid -> UDP + p-coumaroyl-beta-D-glucose + 4-O-glucosyl-p-coumaric acid (product: a mixture of the glucoside and the glucose ester is formed); Solanum lycopersicum [Fleuriet 1980]
- UDPglucose + quercetin -> UDP + 4-O-beta-D-glucosyl-quercetin; Solanum lycopersicum [Fleuriet 1980]
- UDPglucose + scopoletin -> UDP + 4-O-beta-D-glucosyl-scopoletin; Solanum lycopersicum [Fleuriet 1980]

Metals and ions:
- MnCl2 (0.006-0.01 mM: stimulation of about 10%); Solanum lycopersicum [Fleuriet 1980]

Inhibitors (-):
- Ca2+ (0.1-10 mM: 20-50% inhibition); Solanum lycopersicum [Fleuriet 1980]
- EDTA (0.001 mM: 30% inhibition, 0.01 mM: complete inactivation); Solanum lycopersicum [Fleuriet 1980]
- iodoacetate (0.001-0.01 mM: 50-70% inhibition); Solanum lycopersicum [Fleuriet 1980]
- Mg2+ (0.1-10 mM: 20-50% inhibition); Solanum lycopersicum [Fleuriet 1980]
- Mn2+ (0.1-10 mM: 20-80% inhibition); Solanum lycopersicum [Fleuriet 1980]
- PCMB (0.001-0.01 mM: 50-70% inhibition); Solanum lycopersicum [Fleuriet 1980]
- UDP (1 mM, 70% inhibition after 60 min); Solanum lycopersicum [Fleuriet 1980]

KM:
- 0.0008 mM for p-coumaric acid; Solanum lycopersicum [Fleuriet 1980]
- 0.0014 mM for ferulic acid; Solanum lycopersicum [Fleuriet 1980]
- 0.0015 mM for caffeic acid; Solanum lycopersicum [Fleuriet 1980]
- 0.0025 mM for Sinapic acid; Solanum lycopersicum [Fleuriet 1980]
- 0.01 mM for UDPglucose (reaction with ferulic acid); Solanum lycopersicum [Fleuriet 1980]

Specific activity:
- 0.00112 µmol/min/mg (reaction with ferulic acid); Solanum lycopersicum [Fleuriet 1980]

Function:
- metabolism (phenylpropanoid metabolism); Arabidopsis thaliana [Meissner 2008]
- physiological function (specific role for UGT84A3 in the accumulation of cell wall-bound 4-coumarate); Arabidopsis thaliana [Meissner 2008]

Expression:
- given the impact of UGT84A3 overexpression on the amount of cell wall-associated hydroxycinnamates, analysis of the cell wall fraction of the insertion knock-out mutant UGT84A3 shows a significant decrease of the 4-coumarate content in cell walls of null mutant whereas the levels of ferulate and sinapate are not changed compared to the wild type; Arabidopsis thaliana [Meissner 2008]
- up-regulated (exposure of plants to enhanced UV-B radiation induced the UGT84A-encoding genes and leads to a transient increase in sinapoylglucose and sinapoylmalate concentrations, UGT84A2 overexpression caused increasing activity toward sinapate, the overexpressing line UGT84A2 exhibits increased levels of sinapoylglucose in seeds and seedlings, the seed sinapine content is slightly increased in UGT84A2, mature leaves of UGT84A2 show a slight increase in the sinapoylmalate content, overexpression of UGT84A2 results in a significant increase of cell wall-bound sinapate); Arabidopsis thaliana [Meissner 2008]
- up-regulated (exposure of plants to enhanced UV-B radiation induced the UGT84A-encoding genes and leads to a transient increase in sinapoylglucose and sinapoylmalate concentrations, compared to the wild type, crude protein extracts from leaves of UGT84A1 overexpression plants displayed increased activity toward 4-coumarate and ferulate, the preferred in vitro substrates, the overexpressing line UGT84A1 exhibits increased levels of sinapoylglucose in seeds and seedlings, the seed sinapine content is slightly increased in UGT84A1, overexpression of UGT84A1 results in a significant increase of cell wall-bound sinapate); Arabidopsis thaliana [Meissner 2008]
- up-regulated (exposure of plants to enhanced UV-B radiation induced the UGT84A-encoding genes and leads to a transient increase in sinapoylglucose and sinapoylmalate concentrations, leaves of UGT84A3 overexpression displayed a significantly higher capacity to synthesize feruloylglucose, the overexpressing line UGT84A3 exhibits increased levels of sinapoylglucose in seeds and seedlings, the seed sinapine content is slightly increased in UGT84A3, analysis of liberated from cell walls reveals for UGT84A3 a significant increase in cell wall-associated 4-coumarate, ferulate and sinapate); Arabidopsis thaliana [Meissner 2008]
- up-regulated (exposure of plants to enhanced UV-B radiation induced the UGT84A-encoding genes and leads to a transient increase in sinapoylglucose and sinapoylmalate concentrations, overexpression plants did not display changes in UGT specificity of leave extracts, the overexpressing line UGT84A4 exhibits increased levels of sinapoylglucose in seeds and seedlings, the seed sinapine content is slightly increased); Arabidopsis thaliana [Meissner 2008]

Source tissue:
- fruit; Solanum lycopersicum [Fleuriet 1980]
- leaf (low activity in mature leaves); Arabidopsis thaliana [Meissner 2008]
- seed; Arabidopsis thaliana [Meissner 2008]
- seedling; Arabidopsis thaliana [Meissner 2008]

pH optimum:
- 6 (assay at); Arabidopsis thaliana [Meissner 2008]
- 7 (formation of glucose ester of p-coumaric acid); Solanum lycopersicum [Fleuriet 1980]
- 8 (formation of glucoside of p-coumaric acid); Solanum lycopersicum [Fleuriet 1980]

Temperature optimum:
- 30 °C (assay at); Arabidopsis thaliana [Meissner 2008]

Stability:
- beta-mercaptoethanol, 10 mM, stabilizes, 80% restorage of activity by its addition after treatment with p-chloromercuribenzoate; Solanum lycopersicum [Fleuriet 1980]

Storage:
- -20°C, purified enzyme, complete loss of activity after 12-24 h; Solanum lycopersicum [Fleuriet 1980]
- 0-4°C, purified enzyme, 40% loss of activity after 24 h, 70% loss of activity after 48 h; Solanum lycopersicum [Fleuriet 1980]

Cloning:
- binary plasmid constructs for transformation of Arabidopsis are introduced into Agrobacterium tumefaciens by electroporation, plants are transformed by the floral dip method, for selection of transgenic plants T1 seeds are surface-sterilized in 70% ethanol for 2 min followed by a mixture of Tween 20 and sodium hypochloride for 10 min, seeds are rinsed thoroughly with sterile water and after swelling over night at 4°C plated on modified MS medium supplemented with carbenicillin and kanamycin, after scoring the development of antibiotic damage symptoms for 14 days post treatment, kanamycin resistant plants are transferred; binary plasmid constructs for transformation of Arabidopsis are introduced into Agrobacterium tumefaciens by electroporation, plants are transformed by the floral dip method, for selection of transgenic plants T1 seeds are surface-sterilized in 70% ethanol for 2 min followed by a mixture of Tween 20 and sodium hypochloride for 10 min, seeds are rinsed thoroughly with sterile water and after swelling over night at 4°C plated on modified MS medium supplemented with carbenicillin and kanamycin, after scoring the development of antibiotic damage symptoms for 14 days post treatment, kanamycin resistant plants are transferred; binary plasmid constructs for transformation of Arabidopsis are introduced into Agrobacterium tumefaciens by electroporation, plants are transformed by the floral dip method, for selection of transgenic plants T1 seeds are surface-sterilized in 70% ethanol for 2 min followed by a mixture of Tween 20 and sodium hypochloride for 10 min, seeds are rinsed thoroughly with sterile water and after swelling over night at 4°C plated on modified MS medium supplemented with carbenicillin and kanamycin, after scoring the development of antibiotic damage symptoms for 14 days post treatment, kanamycin resistant plants are transferred; binary plasmid constructs for transformation of Arabidopsis are introduced into Agrobacterium tumefaciens by electroporation, plants are transformed by the floral dip method, for selection of transgenic plants T1 seeds are surface-sterilized in 70% ethanol for 2 min followed by a mixture of Tween 20 and sodium hypochloride for 10 min, seeds are rinsed thoroughly with sterile water and after swelling over night at 4°C plated on modified MS medium supplemented with carbenicillin and kanamycin, after scoring the development of antibiotic damage symptoms for 14 days post treatment, kanamycin resistant plants are transferred; Arabidopsis thaliana [Meissner 2008]

Purification:
- partial; Solanum lycopersicum [Fleuriet 1980]

Enzyme: EC 2.4.1.126: hydroxycinnamate 4-beta-glucosyltransferase.
Class: Transferases > Glycosyltransferases > Hexosyltransferases
Synonyms: glucosyltransferase, uridine diphosphoglucose-hydroxycinnamate, hydroxycinnamoyl glucosyltransferase, UDP-glucose-hydroxycinnamate glucosyltransferase, UDPglucose:trans-4-hydroxycinnamate 4-O-beta-D-glucosyltransferase, uridine diphosphoglucose-hydroxycinnamate glucosyltransferase
KEGG pathways: Biosynthesis of secondary metabolites; Phenylpropanoid biosynthesis
MetaCyc pathways: cinnamate esters biosynthesis; daphnetin modification; esculetin modification; sinapate ester biosynthesis; superpathway of scopolin and esculin biosynthesis
Protein:
- var. cerasiforme; Solanum lycopersicum [Fleuriet 1980]
- UGT84A4 (O23402); Arabidopsis thaliana [Meissner 2008]

References:
[Fleuriet 1980] Fleuriet, A.; Macheix, J.J. Partial purification and some properties of a hydroxycinnamoyl glucosyltransferase from tomato fruits (1980), Z. Naturforsch. C, 35, 967-972.
[Meissner 2008] Meissner, D.; Albert, A.; Boettcher, C.; Strack, D.; Milkowski, C. The role of UDP-glucose:hydroxycinnamate glucosyltransferases in phenylpropanoid metabolism and the response to UV-B radiation in Arabidopsis thaliana (2008), Planta, 228, 663-674.